Nitrogen metabolism in Pseudomonas putida
Subsystem of Nogales2020 - Genome-scale metabolic network of Pseudomonas putida (iJN1462) (BioModels BIOMD0000001093), a genome-scale metabolic model of Pseudomonas putida. It holds 8 reactions and 9 genes.
The model assigns no subsystems; reactions are grouped by the KEGG pathway of their KEGG reaction, so a group may be only a fragment of its pathway.

- CO2 + H2O ⇌ H+ + Bicarbonate in the cytosol. HCO3 equilibration reaction (EC 4.2.1.1), encoded by cynT [PP_0100].
- H+ + NADH + Nitrate → H2O + NAD+ + Nitrite in the cytosol. Nitrate reductase (NADH) (EC 1.7.1.2, 1.7.1.1), encoded by PP_1703.
- 5 H+ + 3 NADH + Nitrite → 2 H2O + 3 NAD+ + Ammonium in the cytosol. Nitrite Reductase (NADH) (EC 1.7.1.4, 1.7.1.15), encoded by nirB [PP_1705] and nirD [PP_1706].
- ATP + L-Glutamate + Ammonium → ADP + L-Glutamine + H+ + Phosphate in the cytosol. Glutamine synthetase (EC 6.3.1.2), encoded by glnA [PP_5046].
- 2-Oxoglutarate + L-Glutamine + H+ + NADPH → 2 L-Glutamate + NADP+ in the cytosol. Glutamate synthase (NADPH) (EC 1.4.1.13), encoded by gltD [PP_5075] and gltB [PP_5076].
- L-Glutamate + H2O + NAD+ ⇌ 2-Oxoglutarate + H+ + NADH + Ammonium in the cytosol. Glutamate dehydrogenase  NAD (EC 1.4.1.3, 1.4.1.2, 1.4.1.4), encoded by gdhB [PP_2080].
- L-Glutamate + H2O + NADP+ ⇌ 2-Oxoglutarate + H+ + NADPH + Ammonium in the cytosol. Glutamate dehydrogenase (NADP) (EC 1.4.1.13, 1.4.1.3, 1.4.1.4), encoded by gdhA [PP_0675].
- ATP + L-Glutamate + Ammonium → ADP + L-Glutamine + H+ + Phosphate in the cytosol. Glutamine synthetase (EC 6.3.1.2), encoded by glnA [PP_5046].

Genes: glnA, gdhB, gdhA, gltD, gltB, cynT, PP_1703, nirB, nirD